Regulog: VSAK1_25095 - Vibrionales
Species: Vibrionales
Database: RegPrecise 3
Biological process: Xanthine utilization; Allantoin utilization
Regulator family: GntR/Others
Regulator type: Transcription factor
Genomes: Photobacterium profundum SS9 (13 genes); Vibrio shilonii AK1 (15 genes)
Most common sites: TTGTATACAA, ATGTACACAA, TTGTGTACAT, CGGTATACAA, TTGTACACAA, TTGTATACAT

Regulated gene orthologs, most conserved first:
- PA1513 (conserved hypothetical membrane protein, paralogue of Y20848): 2 of 2 genomes (PBPRA2259, VSAK1_24980)
- PA1517 (putative uricase): 2 of 2 genomes (PBPRA2263, VSAK1_24960)
- uraO (Urate oxidase (EC 1.7.3.3)): 2 of 2 genomes (PBPRA2262, VSAK1_24965)
- alc (Allantoicase (EC 3.5.3.4)): 2 of 2 genomes (PBPRA2261, VSAK1_24970)
- allA (Ureidoglycolate hydrolase (EC 3.5.3.19)): 2 of 2 genomes (PBPRA2260, VSAK1_24975)
- VSAK1_25095 (Transcriptional regulator, GntR family): 2 of 2 genomes (PBPRA2242, VSAK1_25095)
- PA1518 (5-hydroxyisourate hydrolase): 2 of 2 genomes (PBPRA2264, VSAK1_24955)
- PA1519 (Xanthine/uracil/thiamine/ascorbate permease family protein): 2 of 2 genomes (PBPRA2265, VSAK1_24950)
- VSAK1_24900 (Glyoxylate carboligase (EC 4.1.1.47)): 2 of 2 genomes (PBPRA2275, VSAK1_24900)
- VSAK1_24905 (Hydroxypyruvate isomerase (EC 5.3.1.22)): 2 of 2 genomes (PBPRA2274, VSAK1_24905)
- VSAK1_24910 (2-hydroxy-3-oxopropionate reductase (EC 1.1.1.60)): 2 of 2 genomes (PBPRA2273, VSAK1_24910)
- VSAK1_24895 (malate synthase): 2 of 2 genomes (PBPRA2276, VSAK1_24895)
- glcG (GLCG PROTEIN): 2 of 2 genomes (PBPRA2277, VSAK1_24890)
- VSAK1_24945 (Xanthine/uracil permease): 1 of 2 genomes (VSAK1_24945)
- VSAK1_24940 (Guanine deaminase (EC 3.5.4.3); Hydroxydechloroatrazine ethylaminohydrolase (EC 3.5.99.3)): 1 of 2 genomes (VSAK1_24940)
